Proposed model for the role of inhibition of BCLM by Ponatinib
Chemical genomics reveals inhibition of breast cancer lung metastasis by Ponatinib via c-Jun. Wei Shao, et al. Protein Cell. 2019 Mar;10(3):161-177. PMC6338618, F7

Proposed model for the role of inhibition of BCLM by Ponatinib. By using gene signature based drug screen strategy, a series of potential anti-breast cancer lung metastasis (BCLM) drugs were found. Among these drugs, Ponatinib inhibits c-Jun function by repressing mRNA transcription and accelerating degradation of c-Jun protein via ERK/c-Jun signal pathway. Through c-Jun, Ponatinib down regulates 4 BCLM related gene expression, finally inhibits BCLM in mouse models

Possible Homo sapiens genes, matched automatically to the figure's text: JUN, ANGPTL4, MMP1, PTGS2, TNC
Possible Mus musculus genes, matched automatically to the figure's text: Hts, Jun, Angptl4, Ptgs2, Tnc
